L-fucose degradation in Escherichia coli O8 (strain IAI1)

Class: Carbohydrate degradation

Sub-pathway: L-lactaldehyde and glycerone phosphate from L-fucose
Step 1 of 3: L-fucose isomerase, gene fucI (ECIAI1_2912), UniProt B7LXL8, EC 5.3.1.25
  L-fucose = L-fuculose [RHEA:17233]
  Cofactors: Mn(2+)
  Location: Cytoplasm
  Function: Converts the aldose L-fucose into the corresponding ketose L-fuculose.
  Evidence for the pathway: by sequence model
